A lipid-related gene of Mus musculus (LIPID MAPS Proteome Database).

Function: Acyl-CoA thioesterases are a group of enzymes that catalyze the hydrolysis of acyl-CoAs to the free fatty acid and coenzyme A (CoASH), providing the potential to regulate intracellular levels of acyl-CoAs, free fatty acids and CoASH. Active on long chain acyl-CoAs.
Similarity: Belongs to the acyl coenzyme A hydrolase family.
Subcellular Location: Mitochondrion {ECO:0000269 PubMed:10383425, ECO:0000305}.
GO function: acyl-CoA hydrolase activity (IDA); carboxylic ester hydrolase activity (IEA)
GO process: acyl-CoA metabolic process (TAS)
GO component: mitochondrion (IDA)
Domains: HotDog domain

This is Acot10, acyl-CoA thioesterase 10 (Mus musculus).